MNXR179455: RXN-4316

Reaction: 9-ribosyl-trans-zeatin = indole-3-pyruvate
Not balanced or not checked.
Compounds:
- 9-ribosyl-trans-zeatin (MNXM2871; chebi:71693), C15H21N5O5, charge 0, SMILES C/C(=C\CNC1=NC=NC2=C1N=CN2[C@@H]1O[C@H](CO)[C@@H](O)[C@H]1O)CO
- indole-3-pyruvate (MNXM315; chebi:17640), C11H8NO3, charge -1, SMILES O=C([O-])C(=O)CC1=CNC2=C1C=CC=C2

The same reaction in each source database:
- ModelSEED rxn30838 (RXN-4316; reac_769): Indolepyruvate = trans-Zeatin riboside
